GAGE5 (Homo sapiens): relations recorded in Comparative Toxicogenomics Database

GAGE5 is affected by isotretinoin [PMID 20436886].